Curated chemical-gene interactions, Comparative Toxicogenomics Database
Organism: Homo sapiens

The compound results in decreased expression of:
- CPT1A, PDK4 (PMID 20516370)

Interactions in context:
- the compound inhibits the reaction [(4-(((2-(3-fluoro-4-(trifluoromethyl)phenyl)-4-methyl-1,3-thiazol-5-yl)methyl)sulfanyl)-2-methylphenoxy)acetic acid results in increased expression of ANGPTL4 mRNA] (PMID 20516370)
- the compound inhibits the reaction [(4-(((2-(3-fluoro-4-(trifluoromethyl)phenyl)-4-methyl-1,3-thiazol-5-yl)methyl)sulfanyl)-2-methylphenoxy)acetic acid results in increased expression of PLIN2 mRNA] (PMID 20516370)

Compound: 4-chloro-N-(2-((5-trifluoromethyl-2-pyridyl)sulfonyl)ethyl)benzamide (MeSH C547957)
